Possible Homo sapiens genes, matched automatically to the figure's text: RPE, CIT, TKT, MAL

Caption: Strategies for enhancing intracellular formaldehyde acceptors availability. (A) Co-feeding strategy using gluconate and methanol to enhance Ru5P availability. Gluconate serves as the primary carbon source to drive pentose phosphate pathway flux and generate Ru5P, while methanol is oxidized by MDH to formaldehyde, which is subsequently assimilated via the RuMP cycle. (B) Engineering metabolic flux to increase Ru5P regeneration. Formaldehyde is converted into H6P and subsequently F6P via HPS and PHI. Deletion of frmA prevents formaldehyde dissimilation. A heterologous non-oxidative pentose phosphate pathway, comprising rpe, fba, glpX, pfk, and tkt, is introduced to regenerate Ru5P from F6P (highlighted in blue). In parallel, deletion of pgi redirects glucose metabolism through the oxidative PPP, enhancing Ru5P generation from glucose-6-phosphate (G6P). (C) Schematic depicting endogenous Ru5P regeneration through coupling sarcosine oxidation, which yields formaldehyde, with exogenous xylose supplementation to produce Xu5P. (D) Supplementation with glucose enhances pyruvate availability for the methanol utilization pathway. Deletion of serA prevents the direct synthesis of serine from glucose. Solid arrows represent single-step reactions; dashed arrows indicate multi-step conversions. Abbreviations: MDH: methanol dehydrogenase; HPS: hexulose phosphate synthase; PHI: phosphohexulose isomerase; PGI: phosphoglucose isomerase; FDH: formaldehyde dehydrogenase; serA: phosphoglycerate dehydrogenase; PFK: phosphofructokinase; FBA: fructose-bisphosphate aldolase; TKT: transketolase; RPE: ribulose phosphate epimerase; GLPX: fructose-1,6-bisphosphatase; FBP: fructose bisphosphatase; RPI: ribose phosphate isomerase. 6PG: 6-phosphogluconate; FA: formaldehyde; Xu5P: xylulose-5-phosphate; Ru5P: ribulose-5-phosphate; H6P: hexulose-6-phosphate, F6P: fructose-6-phosphate; PYR: pyruvate; AcCoA: acetyl-coenzyme A; TCA cycle: tricarboxylic acid cycle; OAA: oxaloacetate; MAL: malate; Cit: citrate; G6P: glucose-6-phosphate; R5P: ribose-5-phosphate; GAP: glyceraldehyde 3-phosphate; DHAP: dihydroxyacetone phosphate; SBP: sedoheptulose bisphosphate; E4P: erythrose 4-phosphate; S7P: sedoheptulose 7-phosphate. CH2=H4F: 5,10-methylenetetrahydrofolate; GlyA: serine hydroxymethyl transferase; H4F: tetrahydrofolate
Paper: Advances in synthetic biology for engineering methylotrophic microbial cell factories. Liang Guo, et al. J Bacteriol. 2026 Mar;208(3). PMC13001265, F2
Pathway figure: Strategies for enhancing intracellular formaldehyde acceptors availability
